Chek1: innate immunity interactions
Curated in InnateDB. Organism: Mus musculus.

Brca1 physically associates with Chek1 (physical association). anti tag coimmunoprecipitation, epithelial cell, embryonic kidney cell line, PMID 24356582
Chek1 physically associates with NR1I2 (physical association). anti tag coimmunoprecipitation, epithelial cell, osteosarcoma cell line, PMID 24356582
Chek1 physically associates with Nr1i2 (physical association). anti bait coimmunoprecipitation, fibroblast, embryonic fibroblast cell line, PMID 24356582
Chek1 physically associates with PARP1 (physical association). anti tag coimmunoprecipitation, epithelial cell, osteosarcoma cell line, PMID 24356582
Clspn physically associates with Chek1 (physical association). anti tag coimmunoprecipitation, epithelial cell, embryonic kidney cell line, PMID 24356582
Parp1 and Chek1 physically associate with Nr1i2 (physical association). anti bait coimmunoprecipitation, fibroblast, embryonic fibroblast cell line, PMID 24356582